An enzyme

Reaction:
* benzoyl-CoA + 10-deacetyl-2-debenzoylbaccatin III = CoA + 10-deacetylbaccatin III

Reactions in KEGG:
* 10-Deacetyl-2-debenzoylbaccatin III + Benzoyl-CoA <=> 10-Deacetylbaccatin III + CoA (R06310)

Substrates:
* benzoyl-CoA; 10-deacetyl-2-debenzoylbaccatin III

Products:
* CoA; 10-deacetylbaccatin III

Pathways:
* Metabolic pathways (map01100)

This enzyme is 2alpha-hydroxytaxane 2-O-benzoyltransferase.
EC 2.3.1.166
Class: Transferases > Acyltransferases > Transferring groups other than aminoacyl groups
Systematic name: benzoyl-CoA:taxan-2alpha-ol O-benzoyltransferase
Also called: benzoyl-CoA:taxane 2alpha-O-benzoyltransferase

Comment:
* The enzyme was studied using the semisynthetic substrate 2-debenzoyl-7,13-diacetylbaccatin III. It will not acylate the hydroxy group at 1beta, 7beta, 10beta or 13alpha of 10-deacetyl baccatin III, or at 2alpha or 5alpha of taxa-4(20),11-diene-2alpha,5alpha-diol.

Orthologs:
* 2alpha-hydroxytaxane 2-O-benzoyltransferase (TBT, K12925)

History:
* EC 2.3.1.166 created 2002

References:
* Walker K and Croteau R. Taxol biosynthesis: molecular cloning of a benzoyl-CoA:taxane 2alpha-O-benzoyltransferase cDNA from taxus and functional expression in Escherichia coli. Proc Natl Acad Sci U S A 97:13591-6 (2000) PMID:11095755
